SLC1A5 (Homo sapiens): relations recorded in PathBank
The pairs below are inferred automatically from reactions and complexes. Any citations are for those, not for the pair itself.

SLC1A5 catalyses a step that precedes the step catalysed by ASNS [PMID 2564390, 2886907, 8702519, 10698697, 14530974]; CAD [PMID 4684686, 6469715, 8619816, 8702519, 10347152, 10698697 and 1 more]; GFPT1 [PMID 1460020, 8702519, 10198162, 10698697, 11842094, 14530974 and 1 more]; GMPS [PMID 7706277, 8089153, 8702519, 10698697, 14530974, 23816837]; NADSYN1 [PMID 8702519, 10698697, 12547821, 14530974]; PFAS [PMID 8110788, 8702519, 10698697, 18388293]; PPAT [PMID 762062, 4348202, 4726295, 8106516, 8380692, 8702519 and 4 more]; QARS1 [PMID 8078941, 8702519, 10698697].